DUMP biosynthesis in Aromatoleum aromaticum (strain DSM 19018 / LMG 30748 / EbN1) (Azoarcus sp. (strain EbN1))

Class: Pyrimidine metabolism

Sub-pathway: dUMP from dCTP (dUTP route)
Step 1 of 2: dCTP deaminase, gene dcd (AZOSEA25030), UniProt Q5P236, EC 3.5.4.13
  dCTP + H2O + H(+) = dUTP + NH4(+) [RHEA:22680]
  Function: Catalyzes the deamination of dCTP to dUTP.
  Evidence for the pathway: by sequence model
Step 2 of 2: Deoxyuridine 5'-triphosphate nucleotidohydrolase, gene dut (AZOSEA04400), UniProt Q5P7Z9, EC 3.6.1.23
  dUTP + H2O = dUMP + diphosphate + H(+) [RHEA:10248]
  Cofactors: Mg(2+)
  Function: This enzyme is involved in nucleotide metabolism: it produces dUMP, the immediate precursor of thymidine nucleotides and it decreases the intracellular concentration of dUTP so that uracil cannot be incorporated into DNA.
  Evidence for the pathway: by sequence model
